Organism: Austroacremonium gemini MST-FP2131

Genes, in cluster order
- aquA (XKB62262.1): polyketide synthase AquA
- aquB (XKB62263.1): RTA1 domain-containing protein AquB
- aquC (XKB62264.1): glycosyltransferase AquC
- aquD (XKB62265.1): ABC transporter AquD

References: PMID 39479171

The cluster makes aquastatin A (FunBGCs FBGC00768).